Text mining of the figure suggests these Homo sapiens genes: TP53, TP63, TP73, CDKN2A, CDKN1A, TCEAL1, NSG1, H3P16, CDKL1, CDKL2, CDKL3, CDKL4, CDKL5, CDK3, CDK4, CDK5, CDK6, CDK7, CDK8, CDK9, CDK10, CDK11A, CDK11B, CDK12, CDK13, CDK14, CDK15, CDK16, CDK17, CDK18, CDK19, CDK20, CDK1, CDK2, RB1, E2F1, E2F2, E2F3, E2F4, E2F5, E2F6, E2F7, E2F8, ASPRV1, CXCL10, CXCL11, CXCL12, CXCL13, CXCL14, CXCL9, PF4, CXCL1, CXCL2, CXCL3, CXCL5, CXCL6, CXCL8, PPBP, IL6, TNF, IL1A, IL1B, CCL2

Caption: Cellular senescence signaling pathway in chronological (natural) aging. Replicative senescence and telomere shortening trigger DNA damage response, which activates cellular senescence pathways, either through the p16INK4A/pRb or p53/p21 pathway. Both p16INK4A and p21 are cyclin-dependent kinase (CDK) inhibitors that bind directly to different CDK proteins; p16INK4A specifically binds to CDK4 and CDK6, whereas p21 allows the binding of wider types of CDK. Further, p16INK4A-CDK or p21-CDK complex leads to dephosphorylation of pRb, and under this hypophosphorylated state, pRb binds E2F (a transcription factor for G1 to S phase in cell cycle progression), resulting in cell cycle arrest and senescent cell accumulation. Senescent cells can neither proliferate nor involve in cell repair, yet they remain metabolically active and disrupt normal cells by secreting senescence-associated secretory phenotypes (SASPs), such as pro-inflammatory cytokines and chemokines [2,50]. In age-related cellular senescence, interleukin (IL)-6, IL-1β, tumor necrosis factor (TNF)-α, chemokine C-X-C motif chemokine ligand 1 (CXCL1), and chemokine C-C motif ligand 2 (CCL2) are considered as major pro-inflammatory cytokines and chemokines [5,6]. p in yellow circle illustrates phosphate. CDK, cyclin-dependent kinase; pRb, retinoblastoma protein
Paper: Effects of Thyme (Thymus vulgaris L.) Essential Oil on Aging-Induced Brain Inflammation and Blood Telomere Attrition in Chronologically Aged C57BL/6J Mice. Dwina Juliana Warman, et al. Antioxidants (Basel). 2023 Jun;12(6). PMC10295563, F9
Pathway figure: Cellular senescence signaling pathway in chronological (natural) aging
